trans-2-C181-CoA (cpd16837) in ModelSEED biochemistry

Formed in:
- O2 + octadecanoyl-9-ene-CoA <=> H2O2 + trans-2-C181-CoA (rxn13058)
Consumed in:
- NADPH + H+ + trans-2-C181-CoA <=> NADP + trans-3-C18-CoA (rxn13088)